Citramalyl-CoA (cpd00671) in ModelSEED biochemistry

formula C26H37N7O20P3S, charge -5, mass 893.0; SMILES CC(O)(CC(=O)SCCNC(=O)CCNC(=O)[C@H](O)C(C)(C)COP(=O)([O-])OP(=O)([O-])OC[C@H]1O[C@@H](n2cnc3c(N)ncnc32)[C@H](O)[C@@H]1OP(=O)([O-])[O-])C(=O)[O-]; InChIKey XYGOWHUIVNMEIA-NOUMMWROSA-I

KEGG C00904

Formed in:
- Succinyl-CoA + Citramalate <=> Succinate + Citramalyl-CoA (rxn02121, EC 2.8.3.7)
Consumed in:
- Citramalyl-CoA <=> H2O + Itaconyl-CoA (rxn01804, EC 4.2.1.56)